TGF-beta_super_family_signaling_pathway(canonical) ( TGF-beta_super_family_signaling_pathway(canonical) )

Organism: Homo sapiens
Source: INOH (Pathway Commons 12) P180

References, PMID: 11057902

Contains the pathways:
- TGF-beta_super_family_signaling_pathway(canonical) ( TGF-beta_super_family_signaling_pathway(canonical) )
- Negative feedback regulation of TGF beta superfamily signaling pathway by R-smad degradation ( TGF-beta_super_family_signaling_pathway(canonical) )
- Negative regulation of (transcription by R-smad:smad4) in TGF beta super family signaling pathway ( TGF-beta_super_family_signaling_pathway(canonical) )
- Positive regulation of (transcription by R-smad:smad4 ) in TGF beta super family signaling pathway ( TGF-beta_super_family_signaling_pathway(canonical) )
- Negative feedback regulation pathway of TGF beta superfamily signaling by (binding of smad6/7 and TGF beta receptor I) ( TGF-beta_super_family_signaling_pathway(canonical) )
- Negative regulation of (nuclear import of R-smad:smad4) in TGF beta super family signaling pathway ( TGF-beta_super_family_signaling_pathway(canonical) )

Genes (sub-pathways included) (118): ACVR1, ACVR1B, ACVR2A, ACVR2B, ACVRL1, AMHR2, BMP10, BMP15, BMP2, BMP3, BMP4, BMP5, BMP6, BMP7, BMP8B, BMPR1A, BMPR1B, BMPR2, CREBBP, EP300, GDF10, GDF11, GDF2, GDF3, GDF5, GDF6, GDF7, GDF9, HDAC1, HDAC2, HDAC3, HDAC4, HDAC5, HDAC6, HDAC7, HDAC8, HDAC9, IGS_0000018, IGS_0000019, IGS_0000021, IMR_0100839, INHA, INHBA, INHBB, INHBC, INHBE, MAML1, MAML2, MAML3, MAPK1, MAPK10, MAPK11, MAPK12, MAPK13, MAPK14, MAPK3, MAPK7, MAPK8, MAPK9, MSTN, NODAL, PSMA1, PSMA2, PSMA3, PSMA4, PSMA5, PSMA6, PSMA7, PSMB1, PSMB10, PSMB2, PSMB3, PSMB4, PSMB5, PSMB6, PSMB7, PSMB8, PSMB9, PSMC1, PSMC2, PSMC3, PSMC4, PSMC5, PSMD1, PSMD10, PSMD11, PSMD12, PSMD13, PSMD2, PSMD3, PSMD4, PSMD5, PSMD6, PSMD7, PSMD8, PSMD9, SKI, SKIL, SMAD1, SMAD2, SMAD3, SMAD4, SMAD5, SMAD6, SMAD7, SMAD9, SMARCA4, SMURF2, TGFB1, TGFB2, TGFB3, TGFBR1, TGFBR2, TLE1, TLE2, TLE3, TLE4, WT1
Drosophila melanogaster genes: Mad, scw